Organism: Saccharomyces cerevisiae S288C
Source: YMDB

## Metabolites
2-Hexaprenyl-6-methoxy-1,4-benzoquinone; Iron(3+); S-Adenosylhomocysteine; Pyrophosphate; S-Adenosylmethionine; NADPH; NADP; 2-hexaprenyl-6-methoxy-3-methyl-1,4-benzoquinone; S-Adenosyl-L-methionine; 2-hexaprenyl-6-methoxyphenol; 3-Hexaprenyl-4-hydroxybenzoic acid; 3-Hexaprenyl-4,5-dihydroxybenzoic acid; 3-Hexaprenyl-4-hydroxy-5-methoxybenzoic acid; 4-Hydroxybenzoic acid; hexaprenyl diphosphate; Ubiquinone-6; 2-hexaprenyl-5-hydroxy-6-methoxy-3-methyl-1,4-benzoquinone; all-trans-Hexaprenyl diphosphate; hydron; water; oxygen; Ubiquinone 6; 2-Hexaprenyl-3-methyl-5-hydroxy-6-methoxy-1,4-benzoquinone

Pathway: Ubiquinone Biosynthesis (PW002473)